# HTH-type transcriptional regulator ChbR (chbR, b1735, UniProt P17410)

Organism: Escherichia coli K-12 MG1655
General function: transcription, DNA-templated
Specific function: Dual-function repressor/activator of the chbBCARFG operon. In the absence of the inducing sugar chitobiose, together with NagC, represses the chbBCARFG operon for the uptake and metabolism of chitobiose. In association with Crp, and probably in the presence of chitobiose 6-phosphate, induces the transcription of the chbBCARFG operon.

## Gene Ontology
Function: core promoter sequence-specific DNA binding; negative regulation of transcription, DNA-templated; sequence-specific DNA binding transcription factor activity; transcription, DNA-templated